Action for Beta-cyc
IGF-1 and Glucocorticoid Receptors Are Potential Target Proteins for the NGF-Mimic Effect of β-Cyclocitral from Lavandula angustifolia Mill. in PC12 Cells. Chenyue An, et al. Int J Mol Sci. 2024 Sep;25(18). PMC11432015, F8

Proposed mechanism of action for β-cyc. β-cyc promotes neurogenesis by targeting IGF-1R and GR to activate downstream PI3K/AKT and PLC/PKC signaling pathways. The up arrow represents an increase in protein phosphorylation level

Candidate Homo sapiens genes, from OCR of the figure and alias matching: IGF1R, KRAS, HRAS, NRAS, PIK3CA, PIK3CB, PIK3CD, PIK3CG, PIK3R3, PIK3R4, PIK3R5, PIK3R6, PIK3R1, PIK3R2, HSPG2, PLCE1, PLCZ1, PLCB1, PLCB2, PLCB3, PLCB4, PLCD1, PLCD3, PLCD4, PLCG1, PLCG2, ZHX2, ARAF, BRAF, RAF1, AKT1, AKT2, AKT3, PRRT2, PRKCA, PRKCB, PRKCD, PRKCE, PRKCG, PRKCH, PRKCI, PRKCQ, PRKCZ, PRKD3
